SBML model, repository matthiaskoenig/sbmlutils: Top level model

Diauxic Growth Model
Description
Dynamic Flux Balance Analysis of Diauxic Growth in Escherichia coli
The key variables in the mathematical model of the metabolic network are the glucose concentration (Glcxt), the acetate concentration (Ac), the biomass concentration (X), and the oxygen concentration (O2) in the gas phase.
This file has been produced by Matthias Koenig.
Copyright © 2017 Matthias Koenig
Redistribution and use of any part of this model, with or without modification, are permitted provided that the following conditions are met:
Redistributions of this SBML file must retain the above copyright notice, this list of conditions and the following disclaimer.
Redistributions in a different form must reproduce the above copyright notice, this list of conditions and the following disclaimer in the documentation and/or other materials provided with the distribution.

Compartments: bioreactor (size 1)

Species
- glucose: symbol Glcxt; initial 10.8
- acetate: symbol Ac; initial 0.4
- oxygen: symbol O2; initial 0.21
- biomass: symbol X; initial 0.001
- dummy_S: initial 0

Reactions
1. EX_Glcxt dummy: (nothing) => dummy_S
2. EX_O2 dummy: (nothing) => dummy_S
3. EX_Ac dummy: (nothing) => dummy_S
4. EX_X dummy: (nothing) => dummy_S

Rules and equations
- EX_Glcxt = dummy_EX_Glcxt
- EX_Ac = dummy_EX_Ac
- EX_O2 = dummy_EX_O2
- EX_X = dummy_EX_X
- Y = 1 * X

Parameters
dt (fba timestep) = 0.1 3600*second; lb_EX_Ac = -1000 10^-3 mole 3600*second^-1; ub_EX_Ac = 1000 10^-3 mole 3600*second^-1; lb_EX_Glcxt = -1000 10^-3 mole 3600*second^-1; ub_EX_Glcxt = 1000 10^-3 mole 3600*second^-1; lb_EX_O2 = -1000 10^-3 mole 3600*second^-1; ub_EX_O2 = 1000 10^-3 mole 3600*second^-1; lb_EX_X = -1000 10^-3 mole 3600*second^-1; ub_EX_X = 1000 10^-3 mole 3600*second^-1